8'-apo-beta-Carotenol (cpd04120) in ModelSEED biochemistry

formula C30H42O, charge 0, mass 418.0; SMILES CC1=C(/C=C/C(C)=C/C=C/C(C)=C/C=C/C=C(C)/C=C/C=C(\C)CO)C(C)(C)CCC1; InChIKey YKSARTKNUYWHKA-DOKBYWHISA-N

Synonyms: 2,6,11,15-tetramethyl-17-[(2,6,6-trimethyl-1-cyclohexenyl)] heptadeca-2,4,6,8,10,12,14,16-octaen-1-ol; 8'-apo-beta-caroten-8'-ol

KEGG C06733; MetaCyc 8-APO-BETA-CAROTENOL; ChEBI 18092

Consumed in:
- O2 + 8'-apo-beta-Carotenol => 14'-apo-beta-Carotenal + 2-Methyl-6-oxohepta-2,4-dienal (rxn03629, EC 1.13.11.67, 1.13.12.12)
- O2 + 8'-apo-beta-Carotenol => 14'-apo-beta-Carotenal + 7-Hydroxy-6-methylhepta-3,5-dienal (rxn14139, EC 1.13.11.67, 1.13.12.12)